MNXR203940: reaction in the MetaNetX namespace

Reaction: (R)-3-hydroxy-cis-vacc-11-enoyl-[acyl-carrier protein] = trans-3-cis-11-vacceoyl-[acyl-carrier protein] + H2O
Not balanced or not checked.
Compounds:
- (R)-3-hydroxy-cis-vacc-11-enoyl-[acyl-carrier protein] (MNXM1563585; vmhM:3hcvac11eACP), C29H53N2O9PS*, charge -1, SMILES [*]OP(=O)([O-])OCC(C)(C)C(O)C(=O)NCCC(=O)NCCSC(=O)CC(O)CCCCCCCC=CCCCCCC
- trans-3-cis-11-vacceoyl-[acyl-carrier protein] (MNXM1564100; vmhM:t3c11vaceACP), C29H51N2O8PS*, charge -1, SMILES [*]OP(=O)([O-])OCC(C)(C)C(O)C(=O)NCCC(=O)NCCSC(=O)CC=CCCCCCCC=CCCCCCC
- H2O (WATER; mnx:WATER), H2O, charge 0, SMILES [H]O[H]

The same reaction in each source database:
- VMH 3HAD181: (R)-3-hydroxy-cis-vacc-11-enoyl-[acyl-carrier protein] => Water + trans-3-cis-11-vacceoyl-[acyl-carrier protein]
